Temozolomide
Cricetulus griseus, Comparative Toxicogenomics Database, MeSH D000077204

Temozolomide results in increased phosphorylation of protein:
- H2AX (PMID 24743697)

Interactions in context:
- BRCA2 protein results in decreased susceptibility to Temozolomide (PMID 20028873)
